# alpha-N-glycoloylneuraminosyl-(2->3)-beta-D-galactosyl-(1->3)-N-acetyl-beta-D-galactosaminyl-(1->4)-beta-D-galactosyl-(1->4)-beta-D-glucosyl-(11')-ceramide(1-)

SwissLipids class SLM:000782017.
Parent class: Ganglioside
Formula: C41H66N3O32R2
SMILES: O[C@H]1[C@H]([C@H](O[C@H]([C@@H]1O)O[C@@H]2[C@H](O[C@@H](OC[C@@H]([C@@H](*)O)NC(*)=O)[C@@H]([C@H]2O)O)CO)CO)O[C@H]3[C@@H]([C@H]([C@@H](O)[C@H](O3)CO)O[C@H]4[C@@H]([C@@H](O[C@]5(O[C@]([C@@H]([C@H](C5)O)NC(CO)=O)([C@@H]([C@H](O)CO)O)[H])C([O-])=O)[C@H]([C@H](O4)CO)O)O)NC(C)=O
ChEBI: CHEBI:141970
Subclasses: Ganglioside GM1b(NeuGc)(d18:1(4E)); Ganglioside GM1b(NeuGc)(d18:0); Ganglioside GM1b(NeuGc)(t18:0); Ganglioside GM1b(NeuGc)(d20:0); Ganglioside GM1b(NeuGc)(d20:1(4E))